Reaction catalysed:
- Cleaves the N-propeptide of collagen chain alpha1(I) at Pro-|-Gln and of alpha1(II) and alpha2(I) at Ala-|-Gln
Cofactors recorded on its proteins: Zn(2+) (3)

Swiss-Prot proteins (3 in 3 organisms):
- Bos taurus (Bovine): ADAMTS2 (P79331)
- Homo sapiens (Human): ADAMTS2 (O95450)
- Mus musculus (Mouse): Adamts2 (Q8C9W3)

This is EC 3.4.24.14, procollagen N-endopeptidase.
Other names: procollagen N-proteinase
Class: Hydrolases (EC 3.-.-.-) > Acting on peptide bonds (peptidases) (EC 3.4.-.-) > Metalloendopeptidases (EC 3.4.24.-)
Comments:
- Removes N-terminal propeptides of type I and II collagens prior to fibril assembly.
- Does not cleave type III procollagen.
- Belongs to peptidase family M12.
